Candidate Homo sapiens genes, from OCR of the figure and alias matching: MAVS, IRF1, IRF3, IRF7, IRAK1, TRAF6, STAT2, STAT1, IRF9, CMPK2

Caption: IFN-dependent and -independent pathways leading to induction of viperin upon viral infection. (a) Upon viral infection, sensing of viral nucleic acids by PRRs leads to the activation of downstream signaling factors that result in the induction of IFNs and, in some cases, viperin. The induction of IFN-β can occur to one of several mechanisms, including those dependent on endosomal TLRs and mitochondrial MAVS, that culminate in the activation of the transcription factors IRF3 and IRF7 that bind to the IFNB promoter and induce its expression. The direct induction of viperin can occur through peroxisomal MAVS and downstream activation of IRF1 or by IRF3. Viperin itself can increase IFNB induction by promoting TRAF6-dependent ubiquitination of IRAK1 and phosphorylation of IRF7. IFN-β is secreted and signals both in autocrine and paracrine manners upon binding to its receptor. Downstream activation of the Jak-STAT pathway results in the formation of the heterotrimeric complex ISGF3, which translocates to the nucleus and binds to the promoter of ISGs, including that of viperin, and other IFNs. The transcription factor PRDI-BF1 can act as a negative regulator by competing with ISGF3 for promoter binding. Additionally, IFN-γ secreted primarily by immune cells can activate IRF1 and directly induce viperin expression. (b) In binding of transcription factors to the VIPERIN promoter, the promoter contains two adjacent ISRE sites immediately upstream of the TSS for ISGF3 complex binding. The transcription factor IRF3 can directly bind to the ISREs and also to an upstream sequence. Activation of IRF1 by either IFN-γ signaling or peroxisomal MAVS can bind to two IRF-binding elements, IRF-E #2 and #3. A further upstream IRF-E sequence exists but does not appear to be involved in IRF1 binding. Abbreviations: AP-1, activator protein 1; IFN, interferon; IRAK1, interleukin-1 receptor-associated kinase 1; IRF, interferon regulatory factor; IRF-E, interferon regulatory factor element; ISGF3, interferon-stimulated gene factor 3; ISRE, interferon-stimulated response element; Jak-STAT, Janus kinase signal transducer and activator of transcription protein; MAVS, mitochondrial antiviral signaling; P, phosphorylated; PRDI-BF1, positive regulatory domain I binding factor 1; PRR, pattern recognition receptor; RLR, retinoic acid-inducible gene I (RIG-I)-like receptor; STAT, signal transducer and activator of transcription protein; TLR, Toll-like receptor; TRAF6, tumor necrosis factor receptor–associated factor 6; TSS, transcription start site.
Paper: Viperin Reveals Its True Function. Efraín E. Rivera-Serrano, et al. Annu Rev Virol. ;7(1):421-446. PMC8191541, F2
Pathway figure: Viperin Reveals Its True Function
